# FLT1-MMP14 complex

Organism: Homo sapiens
Source: CORUM
Cell line: HUVECs
Purification: anti bait coimmunoprecipitation
Reference: PMID 27327585

Maxtrix metalloproteinase 14 (MMP14) selectively binds to and degrades VEGFR-1 (FLT1), whereas VEGFR-2 (KDR) or -3 (FLT4) are not affected. Complex formation of MMP14 with FLT1 increased VEGFA-induced ERK phosphorylation in a time- and concentration-dependent manner in vascular endothelial cells. This indicates, that the binding of MMP14 to FLT1 and subsequent degradation of FLT1 increases the availability of VEGFA to VEGFR2, thus increasing downstream signaling. The authors could demonstrate that MMP14 is necessary for VEGFA-induced tube formation in vitro and corneal neovascularization in vivo.

Subunits (2):
- FLT1 (fms related receptor tyrosine kinase 1): Vascular endothelial growth factor receptor 1
- MMP14 (matrix metallopeptidase 14): Matrix metalloproteinase-14

Synonyms: MMP14-VEGFR1 complex
Functions: vascular endothelial growth factor signaling pathway; regulation of angiogenesis; vascular endothelial growth factor receptor signaling pathway
